Phosphates
organism not stated, Comparative Toxicogenomics Database, MeSH D010710

Phosphates affects the folding of protein:
- APP (PMID 10400240)

Interactions in context:
- ALPL protein results in increased chemical synthesis of Phosphates (PMID 18500657)
- aluminum sulfate promotes the reaction [Phosphates affects the folding of APP protein] (PMID 10400240)
- aluminum sulfate promotes the reaction [Phosphates promotes the reaction [APP protein binds to APP protein]] (PMID 10400240)
- Phosphates promotes the reaction [APP protein binds to APP protein] (PMID 10400240)
- tris(acetylacetonate) aluminum(III) promotes the reaction [Phosphates affects the folding of APP protein] (PMID 10400240)
- tris(acetylacetonate) aluminum(III) promotes the reaction [Phosphates promotes the reaction [APP protein binds to APP protein]] (PMID 10400240)
- FGF23 protein affects the abundance of Phosphates (PMID 11956156)
- FGF23 protein affects the metabolism of and affects the abundance of Phosphates (PMID 16081635)
- FGF23 protein affects the transport of Phosphates (PMID 16214071)
- Heparin promotes the reaction [FGF23 protein mutant form results in decreased transport of Phosphates] (PMID 16105045)
- MEPE protein results in increased secretion of Phosphates (PMID 15449321)
- Adenosine Monophosphate inhibits the reaction [Adenosine Triphosphate promotes the reaction [SLN protein affects the transport of Phosphates]] (PMID 19917222)
- Adenosine Triphosphate promotes the reaction [SLN protein affects the transport of Phosphates] (PMID 19917222)
- phenylphosphonic acid inhibits the reaction [Adenosine Triphosphate promotes the reaction [SLN protein affects the transport of Phosphates]] (PMID 19917222)
- SLN protein affects the transport of Phosphates (PMID 19917222)
